pathway: Carbon fixation pathways in prokaryotes

ModelSEED model template for mycobacteria. Each reaction is followed by the functional roles that bring it into a model.

ATP + CoA + Citrate <=> ADP + Phosphate + Acetyl-CoA + Oxaloacetate (rxn00257; conditional)
  requires: Citrate lyase, subunit 1 (EC 2.3.3.8) OR Citrate lyase, subunit 2 (EC 2.3.3.8)
L-Citramalyl-CoA <=> Pyruvate + Acetyl-CoA (rxn00177; conditional)
  requires: malyl-CoA lyase (EC 4.1.3.24) OR citramalyl-CoA lyase (EC 4.1.3.25)
(3S)-Citryl-CoA <=> Acetyl-CoA + Oxaloacetate (rxn00259; conditional)
Succinyl-CoA + L-Malate <=> Succinate + Malyl-CoA (rxn00286; conditional)
Fumarate + FADH2 => FAD + Succinate (rxn00288; conditional)
  requires: Succinate dehydrogenase cytochrome b-556 subunit OR Succinate dehydrogenase hydrophobic membrane anchor protein OR (Succinate dehydrogenase flavoprotein subunit (EC 1.3.99.1) AND Succinate dehydrogenase cytochrome b558 subunit AND Succinate dehydrogenase iron-sulfur protein (EC 1.3.99.1)) OR Fumarate reductase subunit D OR Fumarate reductase flavoprotein subunit (EC 1.3.99.1) OR Fumarate reductase subunit C
NADPH + H+ + Acrylyl-CoA <=> NADP + Propionyl-CoA (rxn00668; conditional)
ATP + CoA + Citrate <=> ADP + Phosphate + (3S)-Citryl-CoA (rxn00971; conditional)
  requires: citrate---CoA ligase (EC 6.2.1.18)
ATP + CoA + 4-Hydroxybutanoate => PPi + AMP + 4-Hydroxybutyryl-CoA (rxn16139; gapfilling)
Mesaconyl-CoA <=> Mesaconyl-C4-CoA (rxn16143; gapfilling)
H2O + Mesaconyl-C4-CoA <=> L-Citramalyl-CoA (rxn16142; gapfilling)
ATP + CoA + Hydracrylic acid => PPi + AMP + 3-Hydroxypropanoyl-CoA (rxn16146; gapfilling)